demethylmenaquinone methyltransferase
Rhea reaction RHEA:42640 (part 1 of 2)

Enzyme classification: EC 2.1.1.163, demethylmenaquinone methyltransferase
Equation: a 2-demethylmenaquinol + S-adenosyl-L-methionine = a menaquinol + S-adenosyl-L-homocysteine + H(+)
Left side:
- a 2-demethylmenaquinol: POLYMER:9563; formula C10H8O2(C5H8)n, charge (0)(0)n; polymer of CHEBI:55437
- S-adenosyl-L-methionine [S-adenosyl-L-methionine zwitterion]: CHEBI:59789; formula C15H23N6O5S, charge 1; SMILES C[S+](CC[C@H]([NH3+])C(=O)[O-])C[C@H]1O[C@@H](n2cnc3c(N)ncnc32)[C@H](O)[C@@H]1O
Right side:
- a menaquinol: POLYMER:9539; formula C11H10O2(C5H8)n, charge (0)(0)n; polymer of CHEBI:18151
- S-adenosyl-L-homocysteine [S-adenosyl-L-homocysteine zwitterion]: CHEBI:57856; formula C14H20N6O5S, charge 0; SMILES Nc1ncnc2c1ncn2[C@@H]1O[C@H](CSCC[C@H]([NH3+])C(=O)[O-])[C@@H](O)[C@H]1O
- H(+) [hydron]: CHEBI:15378; formula H, charge 1; SMILES [H+]
Status: approved, chemically balanced.
Gene Ontology function: GO:0043770 demethylmenaquinone methyltransferase activity
Cross-references: MetaCyc RXN-11046; KEGG R09736
General form of 8 reaction(s):
- 2-demethylmenaquinol-8 + S-adenosyl-L-methionine = menaquinol-8 + S-adenosyl-L-homocysteine + H(+) (RHEA:30063)
- 2-demethylmenaquinol-7 + S-adenosyl-L-methionine = menaquinol-7 + S-adenosyl-L-homocysteine + H(+) (RHEA:33255)
- 2-demethylmenaquinol-6 + S-adenosyl-L-methionine = menaquinol-6 + S-adenosyl-L-homocysteine + H(+) (RHEA:44776)
- 2-demethylmenaquinol-9 + S-adenosyl-L-methionine = menaquinol-9 + S-adenosyl-L-homocysteine + H(+) (RHEA:44780)
- 2-demethylmenaquinol-10 + S-adenosyl-L-methionine = menaquinol-10 + S-adenosyl-L-homocysteine + H(+) (RHEA:44784)
- 2-demethylmenaquinol-11 + S-adenosyl-L-methionine = menaquinol-11 + S-adenosyl-L-homocysteine + H(+) (RHEA:44788)
- 2-demethylmenaquinol-12 + S-adenosyl-L-methionine = menaquinol-12 + S-adenosyl-L-homocysteine + H(+) (RHEA:44792)
- 2-demethylmenaquinol-13 + S-adenosyl-L-methionine = menaquinol-13 + S-adenosyl-L-homocysteine + H(+) (RHEA:44796)

Enzymes curated in Swiss-Prot (387 proteins, 387 organisms):
- Escherichia coli (strain K12): ubiE, Ubiquinone/menaquinone biosynthesis C-methyltransferase UbiE (P0A887; experimental; PMID:9045837)
- Acidiphilium cryptum (strain JF-5): ubiE, Ubiquinone/menaquinone biosynthesis C-methyltransferase UbiE (A5FZ96; by sequence model)
- Agrobacterium fabrum (strain C58 / ATCC 33970) (Agrobacterium tumefaciens (strain C58)): ubiE, Ubiquinone/menaquinone biosynthesis C-methyltransferase UbiE (Q8UIH5; by sequence model)
- Alkalihalophilus pseudofirmus (strain ATCC BAA-2126 / JCM 17055 / OF4) (Bacillus pseudofirmus): menG, Demethylmenaquinone methyltransferase (P94298; by sequence model)
- Anoxybacillus flavithermus (strain DSM 21510 / WK1): menG, Demethylmenaquinone methyltransferase (B7GHP8; by sequence model)
- Azotobacter vinelandii (strain DJ / ATCC BAA-1303): ubiE, Ubiquinone/menaquinone biosynthesis C-methyltransferase UbiE (C1DHS2; by sequence model)
- Bacillus anthracis: menG, Demethylmenaquinone methyltransferase (Q81SW0; by sequence model)
- Bacillus anthracis (strain A0248): menG, Demethylmenaquinone methyltransferase (C3P5A0; by sequence model)
- Bacillus anthracis (strain CDC 684 / NRRL 3495): menG, Demethylmenaquinone methyltransferase (C3L8S6; by sequence model)
- Bacillus cereus (strain 03BB102): menG, Demethylmenaquinone methyltransferase (C1EN10; by sequence model)
- Bacillus cereus (strain AH187): menG, Demethylmenaquinone methyltransferase (B7HL23; by sequence model)
- Bacillus cereus (strain AH820): menG, Demethylmenaquinone methyltransferase (B7JGZ8; by sequence model)
- Bacillus cereus (strain ATCC 10987 / NRS 248): menG, Demethylmenaquinone methyltransferase (Q73AY2; by sequence model)
- Bacillus cereus (strain ATCC 14579 / DSM 31 / CCUG 7414 / JCM 2152 / NBRC 15305 / NCIMB 9373 / NCTC 2599 / NRRL B-3711): menG, Demethylmenaquinone methyltransferase (Q81FQ6; by sequence model)
- Bacillus cereus (strain B4264): menG, Demethylmenaquinone methyltransferase (B7HHR7; by sequence model)
- Bacillus cereus (strain G9842): menG, Demethylmenaquinone methyltransferase (B7IP91; by sequence model)
- Bacillus cereus (strain Q1): menG, Demethylmenaquinone methyltransferase (B9IVN5; by sequence model)
- Bacillus cereus (strain ZK / E33L): menG, Demethylmenaquinone methyltransferase (Q63DL9; by sequence model)
- Bacillus cytotoxicus (strain DSM 22905 / CIP 110041 / 391-98 / NVH 391-98): menG, Demethylmenaquinone methyltransferase (A7GN50; by sequence model)
- Bacillus licheniformis (strain ATCC 14580 / DSM 13 / JCM 2505 / CCUG 7422 / NBRC 12200 / NCIMB 9375 / NCTC 10341 / NRRL NRS-1264 / Gibson 46): menG, Demethylmenaquinone methyltransferase (Q65I24; by sequence model)
- Bacillus mycoides (strain KBAB4) (Bacillus weihenstephanensis): menG, Demethylmenaquinone methyltransferase (A9VMC2; by sequence model)
- Bacillus pumilus (strain SAFR-032): menG, Demethylmenaquinone methyltransferase (A8FEK9; by sequence model)
- Bacillus subtilis (strain 168): menG, Demethylmenaquinone methyltransferase (P31113; by sequence model)
- Bacillus thuringiensis subsp. konkukian (strain 97-27): menG, Demethylmenaquinone methyltransferase (Q6HL42; by sequence model)
- Bacillus velezensis (strain DSM 23117 / BGSC 10A6 / LMG 26770 / FZB42) (Bacillus amyloliquefaciens subsp. plantarum): menG, Demethylmenaquinone methyltransferase (A7Z627; by sequence model)
- Bacteroides fragilis (strain ATCC 25285 / DSM 2151 / CCUG 4856 / JCM 11019 / LMG 10263 / NCTC 9343 / Onslow / VPI 2553 / EN-2): menG, Demethylmenaquinone methyltransferase (Q5LH04; by sequence model)
- Bacteroides fragilis (strain YCH46): menG, Demethylmenaquinone methyltransferase (Q64XV8; by sequence model)
- Bacteroides thetaiotaomicron (strain ATCC 29148 / DSM 2079 / JCM 5827 / CCUG 10774 / NCTC 10582 / VPI-5482 / E50): menG, Demethylmenaquinone methyltransferase (Q8A005; by sequence model)
- Bartonella bacilliformis (strain ATCC 35685 / KC583 / Herrer 020/F12,63): ubiE, Ubiquinone/menaquinone biosynthesis C-methyltransferase UbiE (A1UUE1; by sequence model)
- Bartonella henselae (strain ATCC 49882 / DSM 28221 / CCUG 30454 / Houston 1) (Rochalimaea henselae): ubiE, Ubiquinone/menaquinone biosynthesis C-methyltransferase UbiE (Q6G577; by sequence model)
- Bartonella quintana (strain Toulouse) (Rochalimaea quintana): ubiE, Ubiquinone/menaquinone biosynthesis C-methyltransferase UbiE (Q6G1I2; by sequence model)
- Bartonella tribocorum (strain DSM 28219 / CCUG 45778 / CIP 105476 / IBS 506): ubiE, Ubiquinone/menaquinone biosynthesis C-methyltransferase UbiE (A9ILA7; by sequence model)
- Bdellovibrio bacteriovorus (strain ATCC 15356 / DSM 50701 / NCIMB 9529 / HD100): ubiE, Ubiquinone/menaquinone biosynthesis C-methyltransferase UbiE (Q6MHQ3; by sequence model)
- Beutenbergia cavernae (strain ATCC BAA-8 / DSM 12333 / CCUG 43141 / JCM 11478 / NBRC 16432 / NCIMB 13614 / HKI 0122): menG, Demethylmenaquinone methyltransferase (C5C0T0; by sequence model)
- Blochmanniella floridana: ubiE, Ubiquinone/menaquinone biosynthesis C-methyltransferase UbiE (Q7VRJ1; by sequence model)
- Blochmanniella pennsylvanica (strain BPEN): ubiE, Ubiquinone/menaquinone biosynthesis C-methyltransferase UbiE (Q491V7; by sequence model)
- Bordetella avium (strain 197N): ubiE, Ubiquinone/menaquinone biosynthesis C-methyltransferase UbiE (Q2KUG1; by sequence model)
- Bordetella bronchiseptica (strain ATCC BAA-588 / NCTC 13252 / RB50) (Alcaligenes bronchisepticus): ubiE, Ubiquinone/menaquinone biosynthesis C-methyltransferase UbiE (Q7WF12; by sequence model)
- Bordetella parapertussis (strain 12822 / ATCC BAA-587 / NCTC 13253): ubiE, Ubiquinone/menaquinone biosynthesis C-methyltransferase UbiE (Q7W3N6; by sequence model)
- Bordetella pertussis (strain Tohama I / ATCC BAA-589 / NCTC 13251): ubiE, Ubiquinone/menaquinone biosynthesis C-methyltransferase UbiE (Q7W0H1; by sequence model)
- Bradyrhizobium diazoefficiens (strain JCM 10833 / BCRC 13528 / IAM 13628 / NBRC 14792 / USDA 110): ubiE, Ubiquinone/menaquinone biosynthesis C-methyltransferase UbiE (Q89WD0; by sequence model)
- Bradyrhizobium sp. (strain BTAi1 / ATCC BAA-1182): ubiE, Ubiquinone/menaquinone biosynthesis C-methyltransferase UbiE (A5E888; by sequence model)
- Bradyrhizobium sp. (strain ORS 278): ubiE, Ubiquinone/menaquinone biosynthesis C-methyltransferase UbiE (A4YJH0; by sequence model)
- Brucella abortus (strain 2308): ubiE, Ubiquinone/menaquinone biosynthesis C-methyltransferase UbiE (Q2YJM4; by sequence model)
- Brucella abortus (strain S19): ubiE, Ubiquinone/menaquinone biosynthesis C-methyltransferase UbiE (B2SC50; by sequence model)
- Brucella abortus biovar 1 (strain 9-941): ubiE, Ubiquinone/menaquinone biosynthesis C-methyltransferase UbiE (Q576Q0; by sequence model)
- Brucella anthropi (strain ATCC 49188 / DSM 6882 / CCUG 24695 / JCM 21032 / LMG 3331 / NBRC 15819 / NCTC 12168 / Alc 37) (Ochrobactrum anthropi): ubiE, Ubiquinone/menaquinone biosynthesis C-methyltransferase UbiE (A6WYI0; by sequence model)
- Brucella canis (strain ATCC 23365 / NCTC 10854 / RM-666): ubiE, Ubiquinone/menaquinone biosynthesis C-methyltransferase UbiE (A9MCZ2; by sequence model)
- Brucella melitensis biotype 1 (strain ATCC 23456 / CCUG 17765 / NCTC 10094 / 16M): ubiE, Ubiquinone/menaquinone biosynthesis C-methyltransferase UbiE (Q8YDE4; by sequence model)
- Brucella melitensis biotype 2 (strain ATCC 23457): ubiE, Ubiquinone/menaquinone biosynthesis C-methyltransferase UbiE (C0RMK3; by sequence model)
- Brucella suis (strain ATCC 23445 / NCTC 10510): ubiE, Ubiquinone/menaquinone biosynthesis C-methyltransferase UbiE (A9WW74; by sequence model)
- Brucella suis biovar 1 (strain 1330): ubiE, Ubiquinone/menaquinone biosynthesis C-methyltransferase UbiE (Q8FUZ3; by sequence model)
- Burkholderia ambifaria (strain ATCC BAA-244 / DSM 16087 / CCUG 44356 / LMG 19182 / AMMD) (Burkholderia cepacia (strain AMMD)): ubiE, Ubiquinone/menaquinone biosynthesis C-methyltransferase UbiE (Q0BBY4; by sequence model)
- Burkholderia ambifaria (strain MC40-6): ubiE, Ubiquinone/menaquinone biosynthesis C-methyltransferase UbiE (B1YWF9; by sequence model)
- Burkholderia cenocepacia (strain ATCC BAA-245 / DSM 16553 / LMG 16656 / NCTC 13227 / J2315 / CF5610) (Burkholderia cepacia (strain J2315)): ubiE, Ubiquinone/menaquinone biosynthesis C-methyltransferase UbiE (B4EBC4; by sequence model)
- Burkholderia cenocepacia (strain HI2424): ubiE, Ubiquinone/menaquinone biosynthesis C-methyltransferase UbiE (A0KAF5; by sequence model)
- Burkholderia lata (strain ATCC 17760 / DSM 23089 / LMG 22485 / NCIMB 9086 / R18194 / 383): ubiE, Ubiquinone/menaquinone biosynthesis C-methyltransferase UbiE (Q39D13; by sequence model)
- Burkholderia mallei (strain ATCC 23344): ubiE, Ubiquinone/menaquinone biosynthesis C-methyltransferase UbiE (Q62MP4; by sequence model)
- Burkholderia mallei (strain NCTC 10229): ubiE, Ubiquinone/menaquinone biosynthesis C-methyltransferase UbiE (A2S8L1; by sequence model)
- Burkholderia mallei (strain NCTC 10247): ubiE, Ubiquinone/menaquinone biosynthesis C-methyltransferase UbiE (A3MNT8; by sequence model)
- Burkholderia mallei (strain SAVP1): ubiE, Ubiquinone/menaquinone biosynthesis C-methyltransferase UbiE (A1V753; by sequence model)
- Burkholderia multivorans (strain ATCC 17616 / 249): ubiE, Ubiquinone/menaquinone biosynthesis C-methyltransferase UbiE (A9AFC0; by sequence model)
- Burkholderia orbicola (strain AU 1054): ubiE, Ubiquinone/menaquinone biosynthesis C-methyltransferase UbiE (Q1BTN4; by sequence model)
- Burkholderia orbicola (strain MC0-3): ubiE, Ubiquinone/menaquinone biosynthesis C-methyltransferase UbiE (B1JYJ6; by sequence model)
- Burkholderia pseudomallei (strain 1106a): ubiE, Ubiquinone/menaquinone biosynthesis C-methyltransferase UbiE (A3NRJ4; by sequence model)
- Burkholderia pseudomallei (strain 1710b): ubiE, Ubiquinone/menaquinone biosynthesis C-methyltransferase UbiE (Q3JVZ6; by sequence model)
- Burkholderia pseudomallei (strain 668): ubiE, Ubiquinone/menaquinone biosynthesis C-methyltransferase UbiE (A3N5U8; by sequence model)
- Burkholderia pseudomallei (strain K96243): ubiE, Ubiquinone/menaquinone biosynthesis C-methyltransferase UbiE (Q63XA0; by sequence model)
- Burkholderia thailandensis (strain ATCC 700388 / DSM 13276 / CCUG 48851 / CIP 106301 / E264): ubiE, Ubiquinone/menaquinone biosynthesis C-methyltransferase UbiE (Q2T139; by sequence model)
- Burkholderia vietnamiensis (strain G4 / LMG 22486) (Burkholderia cepacia (strain R1808)): ubiE, Ubiquinone/menaquinone biosynthesis C-methyltransferase UbiE (A4JHS6; by sequence model)
- Campylobacter jejuni (strain RM1221): ubiE, Ubiquinone/menaquinone biosynthesis C-methyltransferase UbiE (Q5HWE7; by sequence model)
- Campylobacter jejuni subsp. jejuni serotype O:2 (strain ATCC 700819 / NCTC 11168): ubiE, Ubiquinone/menaquinone biosynthesis C-methyltransferase UbiE (Q9PIH5; by sequence model)
- Campylobacter jejuni subsp. jejuni serotype O:23/36 (strain 81-176): ubiE, Ubiquinone/menaquinone biosynthesis C-methyltransferase UbiE (A1VY43; by sequence model)
- Campylobacter jejuni subsp. jejuni serotype O:6 (strain 81116 / NCTC 11828): ubiE, Ubiquinone/menaquinone biosynthesis C-methyltransferase UbiE (A8FKB3; by sequence model)
- Caulobacter sp. (strain K31): ubiE, Ubiquinone/menaquinone biosynthesis C-methyltransferase UbiE (B0T7D0; by sequence model)
- Caulobacter vibrioides (strain ATCC 19089 / CIP 103742 / CB 15) (Caulobacter crescentus): ubiE, Ubiquinone/menaquinone biosynthesis C-methyltransferase UbiE (Q9A258; by sequence model)
- Caulobacter vibrioides (strain NA1000 / CB15N) (Caulobacter crescentus): ubiE, Ubiquinone/menaquinone biosynthesis C-methyltransferase UbiE (B8GVY5; by sequence model)
- Cellvibrio japonicus (strain Ueda107) (Pseudomonas fluorescens subsp. cellulosa): ubiE, Ubiquinone/menaquinone biosynthesis C-methyltransferase UbiE (B3PH48; by sequence model)
- Cereibacter sphaeroides (strain ATCC 17023 / DSM 158 / JCM 6121 / CCUG 31486 / LMG 2827 / NBRC 12203 / NCIMB 8253 / ATH 2.4.1.) (Rhodobacter sphaeroides): ubiE, Ubiquinone/menaquinone biosynthesis C-methyltransferase UbiE (Q3IY65; by sequence model)
- Cereibacter sphaeroides (strain ATCC 17025 / ATH 2.4.3) (Rhodobacter sphaeroides): ubiE, Ubiquinone/menaquinone biosynthesis C-methyltransferase UbiE (A4WVR7; by sequence model)
- Cereibacter sphaeroides (strain ATCC 17029 / ATH 2.4.9) (Rhodobacter sphaeroides): ubiE, Ubiquinone/menaquinone biosynthesis C-methyltransferase UbiE (A3PFL1; by sequence model)
- Cereibacter sphaeroides (strain KD131 / KCTC 12085) (Rhodobacter sphaeroides): ubiE, Ubiquinone/menaquinone biosynthesis C-methyltransferase UbiE (B9KQJ8; by sequence model)
- Chlamydia caviae (strain ATCC VR-813 / DSM 19441 / 03DC25 / GPIC) (Chlamydophila caviae): menG, Demethylmenaquinone methyltransferase (Q81ZV1; by sequence model)
- Chlamydia felis (strain Fe/C-56) (Chlamydophila felis): menG, Demethylmenaquinone methyltransferase (Q253I8; by sequence model)
- Chlamydia muridarum (strain MoPn / Nigg): menG, Demethylmenaquinone methyltransferase (Q9PJW4; by sequence model)
- Chlamydia pneumoniae (Chlamydophila pneumoniae): menG, Demethylmenaquinone methyltransferase (Q9K2B6; by sequence model)
- Chlamydia trachomatis serovar A (strain ATCC VR-571B / DSM 19440 / HAR-13): menG, Demethylmenaquinone methyltransferase (Q3KLS2; by sequence model)
- Chlamydia trachomatis serovar D (strain ATCC VR-885 / DSM 19411 / UW-3/Cx): menG, Demethylmenaquinone methyltransferase (O84435; by sequence model)
- Chlamydia trachomatis serovar L2 (strain ATCC VR-902B / DSM 19102 / 434/Bu): menG, Demethylmenaquinone methyltransferase (B0B800; by sequence model)
- Chlamydia trachomatis serovar L2b (strain UCH-1/proctitis): menG, Demethylmenaquinone methyltransferase (B0BC65; by sequence model)
- Chlorobaculum parvum (strain DSM 263 / NCIMB 8327) (Chlorobium vibrioforme subsp. thiosulfatophilum): menG, Demethylmenaquinone methyltransferase (B3QLI9; by sequence model)
- Chlorobaculum tepidum (strain ATCC 49652 / DSM 12025 / NBRC 103806 / TLS) (Chlorobium tepidum): menG, Demethylmenaquinone methyltransferase (Q8KF69; by sequence model)
- Chromobacterium violaceum (strain ATCC 12472 / DSM 30191 / JCM 1249 / CCUG 213 / NBRC 12614 / NCIMB 9131 / NCTC 9757 / MK): ubiE, Ubiquinone/menaquinone biosynthesis C-methyltransferase UbiE (Q7NZD3; by sequence model)
- Citrifermentans bemidjiense (strain ATCC BAA-1014 / DSM 16622 / JCM 12645 / Bem) (Geobacter bemidjiensis): ubiE, Ubiquinone/menaquinone biosynthesis C-methyltransferase UbiE (B5EFL1; by sequence model)
- Citrobacter koseri (strain ATCC BAA-895 / CDC 4225-83 / SGSC4696): ubiE, Ubiquinone/menaquinone biosynthesis C-methyltransferase UbiE (A8ACY2; by sequence model)
- Clavibacter sepedonicus (Clavibacter michiganensis subsp. sepedonicus): menG, Demethylmenaquinone methyltransferase (B0RCZ0; by sequence model)
- Corynebacterium aurimucosum (strain ATCC 700975 / DSM 44827 / CIP 107346 / CN-1) (Corynebacterium nigricans): menG, Demethylmenaquinone methyltransferase (C3PKL1; by sequence model)
- Corynebacterium efficiens (strain DSM 44549 / YS-314 / AJ 12310 / JCM 11189 / NBRC 100395): menG, Demethylmenaquinone methyltransferase (Q8FSB3; by sequence model)
- Corynebacterium glutamicum (strain ATCC 13032 / DSM 20300 / JCM 1318 / BCRC 11384 / CCUG 27702 / LMG 3730 / NBRC 12168 / NCIMB 10025 / NRRL B-2784 / 534): menG, Demethylmenaquinone methyltransferase (Q8NT39; by sequence model)
- Corynebacterium glutamicum (strain R): menG, Demethylmenaquinone methyltransferase (A4QBE5; by sequence model)
- Corynebacterium kroppenstedtii (strain DSM 44385 / JCM 11950 / CIP 105744 / CCUG 35717): menG, Demethylmenaquinone methyltransferase (C4LL93; by sequence model)
- Corynebacterium urealyticum (strain ATCC 43042 / DSM 7109): menG, Demethylmenaquinone methyltransferase (B1VEN4; by sequence model)
- Coxiella burnetii (strain CbuG_Q212) (Coxiella burnetii (strain Q212)): ubiE, Ubiquinone/menaquinone biosynthesis C-methyltransferase UbiE (B6J3P6; by sequence model)
- Coxiella burnetii (strain CbuK_Q154) (Coxiella burnetii (strain Q154)): ubiE, Ubiquinone/menaquinone biosynthesis C-methyltransferase UbiE (B6J676; by sequence model)
- Coxiella burnetii (strain Dugway 5J108-111): ubiE, Ubiquinone/menaquinone biosynthesis C-methyltransferase UbiE (A9KD75; by sequence model)
- Coxiella burnetii (strain RSA 331 / Henzerling II): ubiE, Ubiquinone/menaquinone biosynthesis C-methyltransferase UbiE (A9N9F4; by sequence model)
- Coxiella burnetii (strain RSA 493 / Nine Mile phase I): ubiE, Ubiquinone/menaquinone biosynthesis C-methyltransferase UbiE (Q83A90; by sequence model)
- Cronobacter sakazakii (strain ATCC BAA-894) (Enterobacter sakazakii): ubiE, Ubiquinone/menaquinone biosynthesis C-methyltransferase UbiE (A7MQL7; by sequence model)
- Cupriavidus metallidurans (strain ATCC 43123 / DSM 2839 / NBRC 102507 / CH34) (Ralstonia metallidurans): ubiE, Ubiquinone/menaquinone biosynthesis C-methyltransferase UbiE (Q1LRG9; by sequence model)
- Cupriavidus necator (strain ATCC 17699 / DSM 428 / KCTC 22496 / NCIMB 10442 / H16 / Stanier 337) (Ralstonia eutropha): ubiE, Ubiquinone/menaquinone biosynthesis C-methyltransferase UbiE (Q0KEH6; by sequence model)
- Cupriavidus pinatubonensis (strain JMP 134 / LMG 1197) (Cupriavidus necator (strain JMP 134)): ubiE, Ubiquinone/menaquinone biosynthesis C-methyltransferase UbiE (Q475X0; by sequence model)
- Cupriavidus taiwanensis (strain DSM 17343 / BCRC 17206 / CCUG 44338 / CIP 107171 / LMG 19424 / R1) (Ralstonia taiwanensis (strain LMG 19424)): ubiE, Ubiquinone/menaquinone biosynthesis C-methyltransferase UbiE (B2AH07; by sequence model)
- Deinococcus radiodurans (strain ATCC 13939 / DSM 20539 / JCM 16871 / CCUG 27074 / LMG 4051 / NBRC 15346 / NCIMB 9279 / VKM B-1422 / R1): menG, Demethylmenaquinone methyltransferase (Q9RRT0; by sequence model)
- Desulfitobacterium hafniense (strain Y51): menG, Demethylmenaquinone methyltransferase (Q24W96; by sequence model)
- Desulfotalea psychrophila (strain LSv54 / DSM 12343): ubiE, Ubiquinone/menaquinone biosynthesis C-methyltransferase UbiE (Q6ANL3; by sequence model)
- Dinoroseobacter shibae (strain DSM 16493 / NCIMB 14021 / DFL 12): ubiE, Ubiquinone/menaquinone biosynthesis C-methyltransferase UbiE (A8LNK7; by sequence model)
- Ectopseudomonas mendocina (strain ymp) (Pseudomonas mendocina): ubiE, Ubiquinone/menaquinone biosynthesis C-methyltransferase UbiE (A4XPM7; by sequence model)
- Ectopseudomonas oleovorans (Pseudomonas oleovorans): ubiE, Ubiquinone/menaquinone biosynthesis C-methyltransferase UbiE (Q9Z5E9; by sequence model)
- Edwardsiella ictaluri (strain 93-146): ubiE, Ubiquinone/menaquinone biosynthesis C-methyltransferase UbiE (C5BCA4; by sequence model)
- Enterobacter sp. (strain 638): ubiE, Ubiquinone/menaquinone biosynthesis C-methyltransferase UbiE (A4WFY5; by sequence model)
- Erwinia tasmaniensis (strain DSM 17950 / CFBP 7177 / CIP 109463 / NCPPB 4357 / Et1/99): ubiE, Ubiquinone/menaquinone biosynthesis C-methyltransferase UbiE (B2VG41; by sequence model)
- Escherichia coli (strain 55989 / EAEC): ubiE, Ubiquinone/menaquinone biosynthesis C-methyltransferase UbiE (B7L996; by sequence model)
- Escherichia coli (strain ATCC 8739 / DSM 1576 / NBRC 3972 / NCIMB 8545 / WDCM 00012 / Crooks): ubiE, Ubiquinone/menaquinone biosynthesis C-methyltransferase UbiE (B1IW72; by sequence model)
- Escherichia coli (strain K12 / DH10B): ubiE, Ubiquinone/menaquinone biosynthesis C-methyltransferase UbiE (B1XAJ7; by sequence model)
- Escherichia coli (strain K12 / MC4100 / BW2952): ubiE, Ubiquinone/menaquinone biosynthesis C-methyltransferase UbiE (C5A009; by sequence model)
- Escherichia coli (strain SE11): ubiE, Ubiquinone/menaquinone biosynthesis C-methyltransferase UbiE (B6I4H5; by sequence model)
- Escherichia coli (strain SMS-3-5 / SECEC): ubiE, Ubiquinone/menaquinone biosynthesis C-methyltransferase UbiE (B1LM21; by sequence model)
- Escherichia coli (strain UTI89 / UPEC): ubiE, Ubiquinone/menaquinone biosynthesis C-methyltransferase UbiE (Q1R477; by sequence model)
- Escherichia coli O127:H6 (strain E2348/69 / EPEC): ubiE, Ubiquinone/menaquinone biosynthesis C-methyltransferase UbiE (B7UNG3; by sequence model)
- Escherichia coli O139:H28 (strain E24377A / ETEC): ubiE, Ubiquinone/menaquinone biosynthesis C-methyltransferase UbiE (A7ZU40; by sequence model)
- Escherichia coli O157:H7: ubiE, Ubiquinone/menaquinone biosynthesis C-methyltransferase UbiE (P0A888; by sequence model)
- Escherichia coli O157:H7 (strain EC4115 / EHEC): ubiE, Ubiquinone/menaquinone biosynthesis C-methyltransferase UbiE (B5YY82; by sequence model)
- Escherichia coli O17:K52:H18 (strain UMN026 / ExPEC): ubiE, Ubiquinone/menaquinone biosynthesis C-methyltransferase UbiE (B7NFD6; by sequence model)
- Escherichia coli O1:K1 / APEC: ubiE, Ubiquinone/menaquinone biosynthesis C-methyltransferase UbiE (A1AI22; by sequence model)
- Escherichia coli O45:K1 (strain S88 / ExPEC): ubiE, Ubiquinone/menaquinone biosynthesis C-methyltransferase UbiE (B7MHC0; by sequence model)
- Escherichia coli O6:H1 (strain CFT073 / ATCC 700928 / UPEC): ubiE, Ubiquinone/menaquinone biosynthesis C-methyltransferase UbiE (Q8FBJ0; by sequence model)
- Escherichia coli O6:K15:H31 (strain 536 / UPEC): ubiE, Ubiquinone/menaquinone biosynthesis C-methyltransferase UbiE (Q0TAM1; by sequence model)
- Escherichia coli O7:K1 (strain IAI39 / ExPEC): ubiE, Ubiquinone/menaquinone biosynthesis C-methyltransferase UbiE (B7NV33; by sequence model)
- Escherichia coli O8 (strain IAI1): ubiE, Ubiquinone/menaquinone biosynthesis C-methyltransferase UbiE (B7M638; by sequence model)
- Escherichia coli O81 (strain ED1a): ubiE, Ubiquinone/menaquinone biosynthesis C-methyltransferase UbiE (B7N2E1; by sequence model)
- Escherichia coli O9:H4 (strain HS): ubiE, Ubiquinone/menaquinone biosynthesis C-methyltransferase UbiE (A8A6U0; by sequence model)
- Escherichia fergusonii (strain ATCC 35469 / DSM 13698 / CCUG 18766 / IAM 14443 / JCM 21226 / LMG 7866 / NBRC 102419 / NCTC 12128 / CDC 0568-73): ubiE, Ubiquinone/menaquinone biosynthesis C-methyltransferase UbiE (B7LU01; by sequence model)
- Francisella philomiragia subsp. philomiragia (strain ATCC 25017 / CCUG 19701 / FSC 153 / O#319-036): ubiE, Ubiquinone/menaquinone biosynthesis C-methyltransferase UbiE (B0TZP1; by sequence model)
- Francisella tularensis subsp. holarctica (strain FTNF002-00 / FTA): ubiE, Ubiquinone/menaquinone biosynthesis C-methyltransferase UbiE (A7NAA1; by sequence model)
- Francisella tularensis subsp. holarctica (strain LVS): ubiE, Ubiquinone/menaquinone biosynthesis C-methyltransferase UbiE (Q2A524; by sequence model)
- Francisella tularensis subsp. holarctica (strain OSU18): ubiE, Ubiquinone/menaquinone biosynthesis C-methyltransferase UbiE (Q0BNE2; by sequence model)
- Francisella tularensis subsp. mediasiatica (strain FSC147): ubiE, Ubiquinone/menaquinone biosynthesis C-methyltransferase UbiE (B2SFA2; by sequence model)
- Francisella tularensis subsp. novicida (strain ATCC 15482 / CCUG 33449 / U112): ubiE, Ubiquinone/menaquinone biosynthesis C-methyltransferase UbiE (A0Q549; by sequence model)
- Francisella tularensis subsp. tularensis (strain FSC 198): ubiE, Ubiquinone/menaquinone biosynthesis C-methyltransferase UbiE (Q14GU4; by sequence model)
- Francisella tularensis subsp. tularensis (strain SCHU S4 / Schu 4): ubiE, Ubiquinone/menaquinone biosynthesis C-methyltransferase UbiE (Q5NFE1; by sequence model)
- Francisella tularensis subsp. tularensis (strain WY96-3418): ubiE, Ubiquinone/menaquinone biosynthesis C-methyltransferase UbiE (A4IXH9; by sequence model)
- Geobacillus kaustophilus (strain HTA426): menG, Demethylmenaquinone methyltransferase (Q5KXU0; by sequence model)
- Geobacillus sp. (strain WCH70): menG, Demethylmenaquinone methyltransferase (C5D3E5; by sequence model)
- Geobacillus stearothermophilus (Bacillus stearothermophilus): menG, Demethylmenaquinone methyltransferase (O86169; by sequence model)
- Geobacter sp. (strain M21): ubiE, Ubiquinone/menaquinone biosynthesis C-methyltransferase UbiE (C6E4U6; by sequence model)
- Geobacter sulfurreducens (strain ATCC 51573 / DSM 12127 / PCA): ubiE, Ubiquinone/menaquinone biosynthesis C-methyltransferase UbiE (Q74EU2; by sequence model)
- Geotalea daltonii (strain DSM 22248 / JCM 15807 / FRC-32) (Geobacter daltonii): ubiE, Ubiquinone/menaquinone biosynthesis C-methyltransferase UbiE (B9LZA9; by sequence model)
- Geotalea uraniireducens (strain Rf4) (Geobacter uraniireducens): ubiE, Ubiquinone/menaquinone biosynthesis C-methyltransferase UbiE (A5GA37; by sequence model)
- Gillisella ampelina (strain ATCC BAA-846 / DSM 112012 / S4) (Agrobacterium vitis): ubiE, Ubiquinone/menaquinone biosynthesis C-methyltransferase UbiE (B9JZF4; by sequence model)
- Haemophilus ducreyi (strain 35000HP / ATCC 700724): ubiE, Ubiquinone/menaquinone biosynthesis C-methyltransferase UbiE (P59911; by sequence model)
- Hahella chejuensis (strain KCTC 2396): ubiE, Ubiquinone/menaquinone biosynthesis C-methyltransferase UbiE (Q2SN12; by sequence model)
- Halalkalibacterium halodurans (strain ATCC BAA-125 / DSM 18197 / FERM 7344 / JCM 9153 / C-125) (Bacillus halodurans): menG, Demethylmenaquinone methyltransferase (Q9KCC4; by sequence model)
- Hydrogenovibrio crunogenus (strain DSM 25203 / XCL-2) (Thiomicrospira crunogena): ubiE, Ubiquinone/menaquinone biosynthesis C-methyltransferase UbiE (Q31IM5; by sequence model)
- Idiomarina loihiensis (strain ATCC BAA-735 / DSM 15497 / L2-TR): ubiE, Ubiquinone/menaquinone biosynthesis C-methyltransferase UbiE (Q5QYG2; by sequence model)
- Klebsiella pneumoniae subsp. pneumoniae (strain ATCC 700721 / MGH 78578): ubiE, Ubiquinone/menaquinone biosynthesis C-methyltransferase UbiE (A6TGL3; by sequence model)
- Klebsiella variicola (strain 342) (Klebsiella pneumoniae): ubiE, Ubiquinone/menaquinone biosynthesis C-methyltransferase UbiE (B5XYI1; by sequence model)
- Lactiplantibacillus plantarum (strain ATCC BAA-793 / NCIMB 8826 / WCFS1) (Lactobacillus plantarum): menG, Demethylmenaquinone methyltransferase (Q88SI6; by sequence model)
- Lactobacillus johnsonii (strain CNCM I-12250 / La1 / NCC 533): menG, Demethylmenaquinone methyltransferase (Q74LY0; by sequence model)
- Lactococcus lactis subsp. lactis (strain IL1403) (Streptococcus lactis): menG, Demethylmenaquinone methyltransferase (P49016; by sequence model)
- Laribacter hongkongensis (strain HLHK9): ubiE, Ubiquinone/menaquinone biosynthesis C-methyltransferase UbiE (C1DCV3; by sequence model)
- Legionella pneumophila (strain Corby): ubiE, Ubiquinone/menaquinone biosynthesis C-methyltransferase UbiE (A5II90; by sequence model)
- Legionella pneumophila (strain Lens): ubiE, Ubiquinone/menaquinone biosynthesis C-methyltransferase UbiE (Q5WSQ8; by sequence model)
- Legionella pneumophila (strain Paris): ubiE, Ubiquinone/menaquinone biosynthesis C-methyltransferase UbiE (Q5X0X6; by sequence model)
- Legionella pneumophila subsp. pneumophila (strain Philadelphia 1 / ATCC 33152 / DSM 7513): ubiE, Ubiquinone/menaquinone biosynthesis C-methyltransferase UbiE (Q5ZRH9; by sequence model)
- Leptospira interrogans serogroup Icterohaemorrhagiae serovar Lai (strain 56601): menG, Demethylmenaquinone methyltransferase (Q8EXJ3; by sequence model)
- Leptospira interrogans serogroup Icterohaemorrhagiae serovar copenhageni (strain Fiocruz L1-130): menG, Demethylmenaquinone methyltransferase (Q75FL1; by sequence model)
- Listeria innocua serovar 6a (strain ATCC BAA-680 / CLIP 11262): menG, Demethylmenaquinone methyltransferase (P67056; by sequence model)
- Listeria monocytogenes serotype 4a (strain HCC23): menG, Demethylmenaquinone methyltransferase (B8DBZ5; by sequence model)
- Listeria monocytogenes serotype 4b (strain CLIP80459): menG, Demethylmenaquinone methyltransferase (C1KWN1; by sequence model)
- Listeria monocytogenes serotype 4b (strain F2365): menG, Demethylmenaquinone methyltransferase (Q71Y84; by sequence model)
- Listeria monocytogenes serovar 1/2a (strain ATCC BAA-679 / EGD-e): menG, Demethylmenaquinone methyltransferase (P67055; by sequence model)
- Listeria welshimeri serovar 6b (strain ATCC 35897 / DSM 20650 / CCUG 15529 / CIP 8149 / NCTC 11857 / SLCC 5334 / V8): menG, Demethylmenaquinone methyltransferase (A0AK43; by sequence model)
- Lysinibacillus sphaericus (strain C3-41): menG, Demethylmenaquinone methyltransferase (B1HTA6; by sequence model)
- Marinomonas sp. (strain MWYL1): ubiE, Ubiquinone/menaquinone biosynthesis C-methyltransferase UbiE (A6VTA1; by sequence model)
- Mesorhizobium japonicum (strain LMG 29417 / CECT 9101 / MAFF 303099) (Mesorhizobium loti (strain MAFF 303099)): ubiE, Ubiquinone/menaquinone biosynthesis C-methyltransferase UbiE (Q98GV1; by sequence model)
- Methylobacterium nodulans (strain LMG 21967 / CNCM I-2342 / ORS 2060): ubiE, Ubiquinone/menaquinone biosynthesis C-methyltransferase UbiE (B8IJ00; by sequence model)
- Methylococcus capsulatus (strain ATCC 33009 / NCIMB 11132 / Bath): ubiE, Ubiquinone/menaquinone biosynthesis C-methyltransferase UbiE (Q606J9; by sequence model)
- Micrococcus luteus (Micrococcus lysodeikticus): menG, Demethylmenaquinone methyltransferase (O66128; by sequence model)
